Organism: Helicobacter pylori (strain P12)

Sub-pathway: dimethylallyl diphosphate from (2E)-4-hydroxy-3-methylbutenyl diphosphate
Step 1 of 1: 4-hydroxy-3-methylbut-2-enyl diphosphate reductase, gene ispH (HPP12_1020), UniProt B6JMP4, EC 1.17.7.4
  isopentenyl diphosphate + 2 oxidized [2Fe-2S]-[ferredoxin] + H2O = (2E)-4-hydroxy-3-methylbut-2-enyl diphosphate + 2 reduced [2Fe-2S]-[ferredoxin] + 2 H(+) [RHEA:24488]
  dimethylallyl diphosphate + 2 oxidized [2Fe-2S]-[ferredoxin] + H2O = (2E)-4-hydroxy-3-methylbut-2-enyl diphosphate + 2 reduced [2Fe-2S]-[ferredoxin] + 2 H(+) [RHEA:24825]
  Cofactors: [4Fe-4S] cluster
  Evidence for the pathway: by sequence model

Pathway: dimethylallyl diphosphate biosynthesis (isoprenoid biosynthesis) in Helicobacter pylori (strain P12).
